EC 1.11.1.B10: D-ascorbate peroxidase (BRENDA)
Reaction: 2 D-ascorbate + H2O2 + 2 H+ = D-ascorbate + D-dehydroascorbate + 2 H2O
Class: Oxidoreductases > Acting on a peroxide as acceptor > Peroxidases
Synonyms: CaO19.584, CCP2, D-erythroascorbate peroxidase, EAPX1, erythroascorbate peroxidase

Protein:
- Candida albicans [Shin 2017, Kang 2021]
- CCP2 (Q59X94); Candida albicans [Kwak 2015]

Natural substrates and products:
- 2 D-erythroascorbic acid + H2O2 + 2 H+ -> ?; Candida albicans [Kang 2021]

Substrates and products:
- 2 D-ascorbate + H2O2 + 2 H+ -> D-ascorbate + D-dehydroascorbate + 2 H2O; Candida albicans [Kwak 2015, Shin 2017]
- 2 L-ascorbate + H2O2 + 2 H+ -> D-ascorbate + L-dehydroascorbate + 2 H2O; Candida albicans [Kang 2021]

Function:
- physiological function (D-erythroascorbate peroxidase EAPX1 deficiency causes glutathione deprivation, leading to the accumulation of methylglyoxal and reactive oxygen species, and induction of cytochrome c peroxidase CCP1. CCP1/EAPX1 double disruptants show severe growth defects due to D-erythroascorbic acid and glutathione depletion because of pyruvate overaccumulation); Candida albicans [Shin 2017]
- physiological function (D-erythroascorbate peroxidase-deficient cells have remarkably increased intracellular reactive oxygen species and methylglyoxal independent of the intracellular D-erythroascorbate content, which leads to activation of catalase-peroxidase and cytochrome c peroxidase, resulting in defects in cell growth, viability, mitochondrial respiration, filamentation and virulence. EAPX1-deficient or EAPX1-overexpressing cells show more sensitivity or resistance against the exogenous H2O2 and menadione, respectively); Candida albicans [Kwak 2015]

Expression:
- down-regulated (CCP1 deficiency enhances catalase-peroxidase KatG, EAPX1, and glutathione reductase GLR1 transcription); Candida albicans [Shin 2017]
- up-regulated (expression is significantly induced in the presence of H2O2, menadione and diamide); Candida albicans [Kwak 2015]
- up-regulated (the inactivation of the activities of both Mgd1 and Adh1 triggers the enzyme in non-hyphae-inducing cells); Candida albicans [Kang 2021]

pH optimum:
- 7 (assay at); Candida albicans [Kwak 2015]

Names used:
- CaO19.584; Candida albicans [Kwak 2015, Kang 2021]
- CCP2; Candida albicans [Kwak 2015]
- D-erythroascorbate peroxidase; Candida albicans [Kwak 2015]
- EAPX1; Candida albicans [Kwak 2015, Shin 2017, Kang 2021]
- erythroascorbate peroxidase; Candida albicans [Kwak 2015]

References:
[Kwak 2015] Kwak, M.K.; Song, S.H.; Ku, M.; Kang, S.O. Candida albicans erythroascorbate peroxidase regulates intracellular methylglyoxal and reactive oxygen species independently of D-erythroascorbic acid (2015), FEBS Lett., 589, 1863-1871 .
[Shin 2017] Shin, Y.; Lee, S.; Ku, M.; Kwak, M.K.; Kang, S.O. Cytochrome c peroxidase regulates intracellular reactive oxygen species and methylglyoxal via enzyme activities of erythroascorbate peroxidase and glutathione-related enzymes in Candida albicans (2017), Int. J. Biochem. Cell Biol., 92, 183-201 .
[Kang 2021] Kang, S.O.; Kwak, M.K. Methylglyoxal-scavenging enzyme activities trigger erythroascorbate peroxidase and cytochrome c peroxidase in glutathione-depleted Candida albicans (2021), J. Microbiol. Biotechnol., 31, 79-91 .